MNXR159321: 2-lysophosphatidylcholine O-acyl transferase (16:0/16:1(9Z))

Reaction: 1-16:0-2-lysophosphatidylcholine (MNXM1091649) + (9Z)-hexadecenoyl-CoA (MNXM1364251) = Phosphatidylcholine(16:0/16:1(9Z)) (MNXM1093719) + CoA (MNXM727276)
Not balanced or not checked.

The same reaction in each source database:
- BiGG LPCAT_PALM_HDE_sn2_c (2-lysophosphatidylcholine O-acyl transferase (16:0/16:1(9Z))): Coenzyme A + Phosphatidylcholine(16:0/16:1(9Z)) = Hexadecenoyl-CoA (n-C16:1CoA) + 1-16:0-2-lysophosphatidylcholine
